Organism: Penicillium paxilli PN2013
Core enzymes: TC (Pyr4), PT (PaxC), PT (DMATS), PPPS

Genes, in cluster order
- paxG (AAK11531.1): geranylgeranyl pyrophosphate synthase PaxG
- paxA (ADO29933.1): hypothetical protein PaxA
- paxM (AAK11530.1): FAD-dependent monooxygenase PaxM
- paxB (ADO29934.1): terpene cyclase PaxB
- paxC (AAK11529.1): prenyltransferase PaxC
- paxP (AAK11528.1): cytochrome P450 monooxygenase PaxP
- paxQ (AAK11527.1): cytochrome P450 monooxygenase PaxQ
- paxD (AAK11526.2): DMATS-type prenyltransferase PaxD

References: PMID 11169115, doi:10.1046/j.1365-2958.2001.02265.x

The cluster makes paxilline (FunBGCs FBGC00072).